LSM6 (LSM6 homolog, U6 small nuclear RNA associated (S. cerevisiae))
Signalling relations curated in SPIKE. Organism: Homo sapiens.

- Interacts with: LSM5 (IP) [PMID 16189514]; LSM2 (IP) [PMID 16189514]; LSM3 (IP) [PMID 16189514]; POLD2 (IP) [PMID 16189514]; LSM4 (IP) [PMID 16189514]; LSM1 (IP) [PMID 16189514]; LSM8 (Y2H) [PMID 17145710]; LSM7 (Y2H) [PMID 17145710]; SMN1 (IP) [PMID 16189514]; SNRPD2 (IP) [PMID 16189514]; MCRS1 (IP) [PMID 16189514]